# cysE

Organism: Escherichia coli K-12 MG1655
Source: RegulonDB 14.5
Location: 3781741-3782562, reverse strand
Promoter sequences: the transcription start is the capital letter

Genes in order:
1. cysE (b3607): serine acetyltransferase

Transcription units:
- cysE, from promoter cysEp, start -119 from cysE, sequence cgaggaaatttatcaagtattatattgcggaaaaaacgcgcgcgaggcagcattgactttActaggtcgtgcacgcaagga; repressed by SutR, RyhB. Weak evidence, PMID 3309158.
